EC 3.5.1.1: asparaginase (BRENDA) (part 5 of 10)
Reaction: L-asparagine + H2O = L-aspartate + NH3

Protein in Cavia porcellus: studied in [Wriston 1985, Wriston 1973, Wriston 1971, Zhang 1995, Schalk 2014a]; Aspg (H0W0T5) [Schalk 2014b]
Natural substrates and products in Cavia porcellus: L-asparagine + H2O -> L-aspartate + NH3 [Schalk 2014a, Schalk 2014b]; the enzyme requires autocleavage to become active [Schalk 2014a]
Substrates and products in Cavia porcellus: beta-cyano-L-Ala + H2O -> ? (beta-cyano-L-Ala) [Wriston 1985, Wriston 1973]; L-Asn + H2O -> L-Asp + NH3 [Wriston 1985, Wriston 1973, Wriston 1971, Zhang 1995]; D-Asn + H2O -> D-Asp + NH3 [Wriston 1973]; beta-cyano-L-Ala + H2O -> ? [Wriston 1971]; D-Asn + H2O -> D-Asp + NH3 (3% of the activity with L-Asn) [Wriston 1971]; L-leucine amide + H2O -> ? (5.3% of the activity with L-Asn) [Wriston 1971]; L-phenylalanine amide + H2O -> ? (8.2% of the activity with L-Asn) [Wriston 1971]; enzyme has antitumor activity [Wriston 1971]; beta-L-Asp-L-Phe + H2O -> ? [Schalk 2014a]; the enzyme lacks L-glutaminase activity [Schalk 2014b]
Activators (+) in Cavia porcellus: glycine (glycine stimulates self-cleavage in a dose-dependent manner) [Schalk 2014a]
Inhibitors (-) in Cavia porcellus: Hg2+ [Wriston 1971]; p-mercuribenzoate [Wriston 1971]
KM in Cavia porcellus: 0.072 mM for L-asparagine [Wriston 1985, Wriston 1973]; 0.032 mM for L-Asn [Zhang 1995]; 0.41 mM for beta-L-Asp-L-Phe (at pH 7.5 and 37°C) [Schalk 2014a]; 2.24 mM for L-asparagine (at pH 7.5 and 37°C) [Schalk 2014a]; 0.0577 mM for L-asparagine (at pH 7.5 and 37°C) [Schalk 2014b]
kcat in Cavia porcellus: 1.98 s-1 for beta-L-Asp-L-Phe (at pH 7.5 and 37°C) [Schalk 2014a]; 3.95 s-1 for L-asparagine (at pH 7.5 and 37°C) [Schalk 2014a]; 38.6 s-1 for L-asparagine (at pH 7.5 and 37°C) [Schalk 2014b]
kcat/KM in Cavia porcellus: 1.76 mM-1 s-1 for L-asparagine (at pH 7.5 and 37°C) [Schalk 2014a]; 4.83 mM-1 s-1 for beta-L-Asp-L-Phe (at pH 7.5 and 37°C) [Schalk 2014a]; 800 mM-1 s-1 for L-asparagine (at pH 7.5 and 37°C) [Schalk 2014b]
Specific activity in Cavia porcellus: 131 µmol/min/mg [Zhang 1995]
Function in Cavia porcellus: ASNase3 is not the enzyme responsible for the antitumor effects of guinea pig serum [Schalk 2014a]
Source tissue in Cavia porcellus: serum [Wriston 1985, Wriston 1973, Wriston 1971, Zhang 1995, Schalk 2014b]; liver [Wriston 1973, Zhang 1995, Schalk 2014b]
Subunits in Cavia porcellus: heterodimer (1 * 20000 + 1 * 15000, active, cleaved enzyme) [Schalk 2014a]; dimer of dimers (x-ray crystallography) [Schalk 2014b]
Molecular weight in Cavia porcellus: 138000 Da (ultracentrifugation) [Wriston 1985, Wriston 1973, Wriston 1971]; 133000 Da (gel filtration) [Wriston 1973, Wriston 1971]; 15000 Da (1 * 20000 + 1 * 15000, active, cleaved enzyme) [Schalk 2014a]; 20000 Da (1 * 20000 + 1 * 15000, active, cleaved enzyme) [Schalk 2014a]
pH optimum in Cavia porcellus: 7.5-8.5 [Wriston 1985, Wriston 1971]
Thermal stability in Cavia porcellus: 55 °C (10 min, stable) [Wriston 1971]
Stability in Cavia porcellus: stable to dialysis in the cold, but labile under conditions which promote surface denaturation [Wriston 1971]; stable to repeated freezing and thawing [Wriston 1971]
Storage in Cavia porcellus: 0°C, 20 mM Tris, pH 7.5, 2 mM dithiothreitol, 1 M KCl, 8 h, the enzyme starts rapidly losing activity [Schalk 2014b]
Crystal structure in Cavia porcellus: hanging drop vapor diffusion method, using 0.2 M ammonium sulfate, 0.1 M MES at pH 6.0, and 13-15% (w/v) PEG 3350 [Schalk 2014a]; sitting drop vapor diffusion method, using 0.1 M HEPES, pH 7.0, 15% (w/v) PEG 4000 [Schalk 2014b]
Cloning in Cavia porcellus: expressed in Escherichia coli BL21(DE3) cells [Schalk 2014a]; expressed in Escherichia coli BL21(DE3) C41 cells [Schalk 2014b]
Purification in Cavia porcellus: HisTrap HP Ni Sepharose column chromatography and Superdex 200 gel filtration [Schalk 2014a]; Ni-Sepharose column chromatography and Superdex 200 gel filtration [Schalk 2014b]
Application in Cavia porcellus: medicine (enzyme has antitumor activity) [Wriston 1971]; medicine (enzyme is used in the treatment of acute lymphomic leukemia) [Zhang 1995]
Names used in Cavia porcellus: ASNase3 [Schalk 2014a]; L-asparaginase type III [Schalk 2014a]; ASNase1 [Schalk 2014b]; ASPG [Schalk 2014b]; L-asparaginase [Schalk 2014b]

Protein in Saccharomyces cerevisiae: studied in [Wriston 1985, Wriston 1973, Ferrara 2006, Ferrara 2010, Costa 2016]; ASP1 (P38986) [Verma 2007]; ASP3-1 (P0CZ17) [Lopes 2019]
Substrates and products in Saccharomyces cerevisiae: L-Asn + H2O -> L-Asp + NH3 [Wriston 1985, Wriston 1973]; L-asparagine + H2O -> L-aspartate + NH3 [Ferrara 2006, Lopes 2019, Costa 2016]; the activity against L-glutamine, reaction of EC 3.5.1.2, corresponds to 2.2% of the activity against L-asparagine [Lopes 2019]; very poor substrate: L-glutamine [Costa 2016]
KM in Saccharomyces cerevisiae: 0.35 mM for L-asparagine (enzyme I) [Wriston 1985]; 0.74 mM for L-asparagine (enzyme I) [Wriston 1985]; 0.075 mM for L-asparagine (K0.5 value, pH 8.8, 37°C) [Costa 2016]; 0.122 mM for L-asparagine (presence of L-glutamine, K0.5 value, pH 8.8, 37°C) [Costa 2016]
kcat in Saccharomyces cerevisiae: 217 s-1 for L-asparagine (K0.5 value, pH 8.8, 37°C) [Costa 2016]; 523 s-1 for L-asparagine (presence of L-glutamine, K0.5 value, pH 8.8, 37°C) [Costa 2016]
kcat/KM in Saccharomyces cerevisiae: 13 mM-1 s-1 for L-asparagine (presence of L-glutamine, K0.5 value, pH 8.8, 37°C) [Costa 2016]; 16 mM-1 s-1 for L-asparagine (K0.5 value, pH 8.8, 37°C) [Costa 2016]
Specific activity in Saccharomyces cerevisiae: 196.2 µmol/min/mg (pH 8.8, 37°C) [Costa 2016]
Localisation in Saccharomyces cerevisiae: periplasmic space [Ferrara 2006]; periplasm high-yield extraction of the periplasmic asparaginase produced by the recombinant Pichia pastoris strain habouring the Saccharomyes cerevisiae ASP3 gene. The use of six freeze-thaw cycles, folllowed by extraction with 20 mM potassium phosphate buffer pH 7.0 for 20 h, resulted in 85% enzyme recovery whereas the alkaline extraction using 500 mM potassium phosphate at pH 11.5 in the presence of 10 mM cysteine allows 100% enzyme recovery [Ferrara 2010]
Source tissue in Saccharomyces cerevisiae: culture condition (L-asparaginase-I is constitutive) [Verma 2007]; culture condition (L-asparaginase-II is secreted in response to N starvation) [Verma 2007]
Variants in Saccharomyces cerevisiae: K215A (99.9% loss of activity) [Costa 2016]; residues T64, Y78, T141, K15 are involved in catalysis [Costa 2016]; T141A (99.9% loss of activity) [Costa 2016]; T64A (99.9% loss of activity) [Costa 2016]; Y78A (99.9% loss of activity) [Costa 2016]
Subunits in Saccharomyces cerevisiae: x * 45000, SDS-PAGE, recombinant protein [Ferrara 2010]; x * 38000, SDS-PAGE [Lopes 2019]; x * 41400, calculated from sequence, x * 45000, His-tagged recombinant protein, SDS-PAGE [Costa 2016]
Molecular weight in Saccharomyces cerevisiae: 400000 Da (enzyme I) [Wriston 1985]; 800000 Da (enzyme II) [Wriston 1985]; 45000 x * 45000, SDS-PAGE, recombinant protein [Ferrara 2010]; 178000 Da (gel filtration) [Lopes 2019]
pH optimum in Saccharomyces cerevisiae: 6.8 (enzyme II) [Wriston 1985]; 8.5 (enzyme I) [Wriston 1985]; 8.6 [Costa 2016]
pH range in Saccharomyces cerevisiae: 5-11 [Costa 2016]
Temperature optimum in Saccharomyces cerevisiae: 40 °C [Costa 2016]
pI in Saccharomyces cerevisiae: 4.3 (isoelectric focussing) [Lopes 2019]
Storage in Saccharomyces cerevisiae: the crude asparaginase preparations are stable upon storage at -18°C for several months [Ferrara 2010]
Cloning in Saccharomyces cerevisiae: expressed in Pichia pastoris under the control of the AOX1 gene promoter. High cell density cultures performed with Pichia pastoris harbouring the ASP3 gene using a 2 l instrumented bioreactor, where biomass concentration reached 107 g/l, results in a dramatic increase in volumetric yield (85600 U/l) and global volumetric productivity (1083 U/l) [Ferrara 2006]; expressed in Pichia pastoris, haboring the ASP3 gene of asparaginase from Saccharomyces cervisiae [Ferrara 2010]; expression in Escherichia coli [Lopes 2019, Costa 2016]
Purification in Saccharomyces cerevisiae: recombinant protein [Lopes 2019, Costa 2016]
Application in Saccharomyces cerevisiae: medicine (recombinant enzyme is able to inhibit the proliferation of K-562 and Jurkat cell lines) [Lopes 2019]; medicine (the purified enzyme shows cytotoxicity for the MOLT-4 leukemic cell lineage) [Costa 2016]
Names used in Saccharomyces cerevisiae: L-asparaginase-I [Verma 2007]; L-asparaginase-II [Verma 2007]; asparaginase II [Ferrara 2006, Ferrara 2010]; ASP3 [Lopes 2019]; asparginase II [Lopes 2019]; ASNase1 [Costa 2016]; ASP1 [Costa 2016]
Organism in Saccharomyces cerevisiae: recombinant protein, using the Pichia pastoris expression system [Ferrara 2010]

Protein in Bacillus subtilis: studied in [Jia 2013, Rudrapati 2015, Feng 2018, Dumina 2023]
Natural substrates and products in Bacillus subtilis: L-asparagine + H2O -> L-aspartate + NH3 [Jia 2013, Dumina 2023]
Substrates and products in Bacillus subtilis: the recombinant enzyme shows low affinity to L-glutamine [Jia 2013]; L-asparagine + H2O -> L-aspartate + NH3 [Rudrapati 2015, Feng 2018]
KM in Bacillus subtilis: 0.43 mM for L-asparagine (at pH 7.5 and 40°C) [Jia 2013]; 0.18 mM for L-asparagine (pH not specified in the publication, temperature not specified in the publication) [Rudrapati 2015]; 2.1 mM for L-asparagine (mutant S180N/D289T/E260F/E292S, pH not specified in the publication, 37°C) [Feng 2018]; 3.2 mM for L-asparagine (mutant E292S, pH not specified in the publication, 37°C) [Feng 2018]; 3.7 mM for L-asparagine (mutant E260F, pH not specified in the publication, 37°C) [Feng 2018]; 3.9 mM for L-asparagine (mutant D289T, pH not specified in the publication, 37°C) [Feng 2018]; 3.9 mM for L-asparagine (mutant S180N, pH not specified in the publication, 37°C) [Feng 2018]; 5 mM for L-asparagine (wild-type, pH not specified in the publication, 37°C) [Feng 2018]
kcat in Bacillus subtilis: 24.5 s-1 for L-asparagine (mutant S180N/D289T/E260F/E292S, pH not specified in the publication, 37°C) [Feng 2018]; 32.2 s-1 for L-asparagine (mutant E260F, pH not specified in the publication, 37°C) [Feng 2018]; 34.5 s-1 for L-asparagine (mutant E292S, pH not specified in the publication, 37°C) [Feng 2018]; 43.2 s-1 for L-asparagine (mutant D289T, pH not specified in the publication, 37°C) [Feng 2018]; 47.9 s-1 for L-asparagine (mutant S180N, pH not specified in the publication, 37°C) [Feng 2018]; 48.5 s-1 for L-asparagine (wild-type, pH not specified in the publication, 37°C) [Feng 2018]
kcat/KM in Bacillus subtilis: 8.6 mM-1 s-1 for L-asparagine (mutant E260F, pH not specified in the publication, 37°C) [Feng 2018]; 9.7 mM-1 s-1 for L-asparagine (wild-type, pH not specified in the publication, 37°C) [Feng 2018]; 10.9 mM-1 s-1 for L-asparagine (mutant E292S, pH not specified in the publication, 37°C) [Feng 2018]; 11.1 mM-1 s-1 for L-asparagine (mutant D289T, pH not specified in the publication, 37°C) [Feng 2018]; 11.9 mM-1 s-1 for L-asparagine (mutant S180N/D289T/E260F/E292S, pH not specified in the publication, 37°C) [Feng 2018]; 12.3 mM-1 s-1 for L-asparagine (mutant S180N, pH not specified in the publication, 37°C) [Feng 2018]
Localisation in Bacillus subtilis: extracellular [Rudrapati 2015]
Variants in Bacillus subtilis: D289T (highly stabilized mutant) [Feng 2018]; E260F (thermodynamically stabilized mutant) [Feng 2018]; E292S (thermodynamically stabilized mutant) [Feng 2018]; S180N (highly stabilized mutant) [Feng 2018]; S180N/D289T/E260F/E292S (mutant exhibits a 8.1-fold increase in half-life at 65°C and a 5.56 degrees increase in melting temperature and also displays a substantial increase in the transition state energy barrier and a clear decrease in folding free energy relative to the wild-type) [Feng 2018]; G107D (the mutant shows increased activity compared to the wild type enzyme) [Dumina 2023]; L354K (the mutant shows wild type activity) [Dumina 2023]
pH optimum in Bacillus subtilis: 7.5 [Jia 2013]
Temperature optimum in Bacillus subtilis: 40 °C [Jia 2013, Dumina 2023]
pH stability in Bacillus subtilis: 6-9 (the enzyme is quite stable at a pH range of 6.0-9.0 after 2 h incubation) [Jia 2013]
Thermal stability in Bacillus subtilis: 50-60 °C (the enzyme exhibits about 14.7 and 9.0% retention of activity following 2 h incubation at 50 or 60°C, respectively) [Jia 2013]; 70 °C (melting temperature, wild-type) [Feng 2018]; 70.6 °C (melting temperature, mutant E260F) [Feng 2018]; 70.9 °C (melting temperature, mutant E292S) [Feng 2018]; 71.4 °C (melting temperature, mutant D289T) [Feng 2018]; 72.5 °C (melting temperature, mutant S180N) [Feng 2018]; 75.5 °C (melting temperature, mutant S180N/D289T/E260F/E292S) [Feng 2018]; 40 °C (the half-life of the enzyme at 40°C is 75 min) [Dumina 2023]
Cloning in Bacillus subtilis: expressed in Bacillus subtilis strain 168 [Jia 2013]
Purification in Bacillus subtilis: ammonium sulfate precipitation and hydrophobic interaction column chromatography [Jia 2013]
Application in Bacillus subtilis: food industry (the enzyme is used for reducing acrylamide formation during the potato frying process) [Jia 2013]; synthesis (strain is potent extracellular producer of L-asparaginase (347.42 IU) and shows 15fold enhancement of L-asparaginase production (5,205 U/gds) under submerged fermentation condition in 5 days in presence of inducers and activators. Red gram husk is the best substrate in solid state fermentation supporting maximum enzyme activity of 246.32 IU after 5 days of incubation) [Rudrapati 2015]
Names used in Bacillus subtilis: ansZ [Jia 2013]; L-asparaginase II [Jia 2013]; L-ASNase [Dumina 2023]; L-asparaginase [Dumina 2023]; L-asparagine amidohydrolase [Dumina 2023]

Protein in Lupinus polyphyllus: studied in [Wriston 1985, Lea 1978, Sodek 1993]
Substrates and products in Lupinus polyphyllus: L-Asn + H2O -> L-Asp + NH3 [Wriston 1985, Lea 1978, Sodek 1993]; DL-aspartyl hydroxamate + H2O -> DL-Asp + hydroxylamine [Lea 1978]; L-Gln + H2O -> L-Glu + NH3 (no activity) [Lea 1978]; N4-ethyl-L-asparagine -> L-Asp + propylamine (12% of the activity with L-Asn) [Lea 1978]; N4-methoxy-L-asparagine + H2O -> L-Asp + O-methylhydroxylamine (154% of the activity with L-Asn) [Lea 1978]; N4-methyl-L-asparagine -> L-Asp + methylamine (12% of the activity with L-Asn) [Lea 1978]; threo-3-hydroxy-L-asparagine + H2O -> ? (36% of the activity with L-Asn) [Lea 1978]
Metals and ions in Lupinus polyphyllus: Ca2+ (slight stimulation) [Lea 1978]; diphosphate (stimulation) [Lea 1978]; HPO42- (stimulation) [Lea 1978]; K3Fe(CN)6 (stimulation) [Lea 1978]; Na+ (slight stimulation) [Lea 1978]; K+ (potassium independent and dependent enzymes appear to be distinct proteins. The proportion of the two enzymes varies with plant species, organ and developmental age) [Sodek 1993]
Activators (+) in Lupinus polyphyllus: PCMB (slight stimulation) [Lea 1978]; Tartrate (stimulation) [Lea 1978]
Inhibitors (-) in Lupinus polyphyllus: 2-amino-5-chloro-4-oxo pentanoic acid [Lea 1978]; 3-Cyano-L-Ala [Lea 1978]; 4-methylene-L-glutamine [Lea 1978]; 5-Bromo-4-oxo-L-norvaline [Lea 1978]; Br- [Lea 1978]; Cd2+ [Lea 1978]; Co2+ [Lea 1978]; Cu2+ [Lea 1978]; Dichromate [Lea 1978]; DL-aspartate 3-hydroxamate [Lea 1978]; Fe2+ [Lea 1978]; Mg2+ [Lea 1978]; N4-hydroxyethyl-L-asparagine [Lea 1978]; Ni2+ [Lea 1978]; Pb4+ [Lea 1978]; Sn2+ [Lea 1978]; sulfate [Lea 1978]
KM in Lupinus polyphyllus: 12.2 mM for L-asparagine [Wriston 1985, Lea 1978]
Specific activity in Lupinus polyphyllus: 1.65 µmol/min/mg [Wriston 1985]; 3.9 µmol/min/mg (potassium independent enzyme) [Sodek 1993]; 17.9 µmol/min/mg (potassium dependent enzyme) [Sodek 1993]
Source tissue in Lupinus polyphyllus: seed [Lea 1978]; seed (testa) [Sodek 1993]
Subunits in Lupinus polyphyllus: x * 38000, SDS-PAGE [Lea 1978]; x * 35000-36000, SDS-PAGE [Sodek 1993]
Molecular weight in Lupinus polyphyllus: 72000 Da (sucrose density gradient centrifugation) [Wriston 1985, Lea 1978]; 38000 Da (x * 38000, SDS-PAGE) [Lea 1978]; 61000 Da (potassium dependent enzyme, gel filtration) [Sodek 1993]; 71000 Da (potassium independent enzyme, gel filtration) [Sodek 1993]
Storage in Lupinus polyphyllus: -20°C, less than 10% loss of activity after 3 months [Lea 1978]; 4°C, stable for up to 4 days [Lea 1978]

Protein in Thermococcus gammatolerans: asnA (C5A6Q4) [Zuo 2014]; studied in [Dumina 2023]
Natural substrates and products in Thermococcus gammatolerans: L-asparagine + H2O -> L-aspartate + NH3 (best substrate) [Zuo 2014]; L-asparagine + H2O -> L-aspartate + NH3 [Dumina 2023]
Substrates and products in Thermococcus gammatolerans: D-asparagine + H2O -> D-aspartate + NH3 [Zuo 2014]; D-glutamine + H2O -> D-glutamate + NH3 [Zuo 2014]; L-glutamine + H2O -> L-glutamate + NH3 [Zuo 2014]
Metals and ions in Thermococcus gammatolerans: Mg2+ (marginal increase in enzyme activity in the presence of 1 mM Mg2+ (less than 15%)) [Zuo 2014]
KM in Thermococcus gammatolerans: 10 mM for L-asparagine (at pH 8.5 and 85°C) [Zuo 2014]; 24.1 mM for D-asparagine (at pH 8.5 and 85°C) [Zuo 2014]; 39.5 mM for L-glutamine (at pH 8.5 and 85°C) [Zuo 2014]; 77.6 mM for D-glutamine (at pH 8.5 and 85°C) [Zuo 2014]; 10 mM for L-asparagine (pH and temperature not specified in the publication) [Dumina 2023]
kcat in Thermococcus gammatolerans: 1362 s-1 for D-glutamine (at pH 8.5 and 85°C) [Zuo 2014]; 2048 s-1 for L-glutamine (at pH 8.5 and 85°C) [Zuo 2014]; 3378 s-1 for D-asparagine (at pH 8.5 and 85°C) [Zuo 2014]; 5721 s-1 for L-asparagine (at pH 8.5 and 85°C) [Zuo 2014]
kcat/KM in Thermococcus gammatolerans: 17.6 mM-1 s-1 for D-glutamine (at pH 8.5 and 85°C) [Zuo 2014]; 51.9 mM-1 s-1 for L-glutamine (at pH 8.5 and 85°C) [Zuo 2014]; 140.2 mM-1 s-1 for D-asparagine (at pH 8.5 and 85°C) [Zuo 2014]; 572.1 mM-1 s-1 for L-asparagine (at pH 8.5 and 85°C) [Zuo 2014]
Specific activity in Thermococcus gammatolerans: 0.925 µmol/min/mg (with D-glutamine as substrate, at pH 8.5 and 85°C) [Zuo 2014]; 2.926 µmol/min/mg (with L-glutamine as substrate, at pH 8.5 and 85°C) [Zuo 2014]; 3.753 µmol/min/mg (with D-asparagine as substrate, at pH 8.5 and 85°C) [Zuo 2014]; 7.622 µmol/min/mg (with L-asparagine as substrate, at pH 8.5 and 85°C) [Zuo 2014]
Variants in Thermococcus gammatolerans: D52G (the mutant shows reduced activity compared to the wild type enzyme) [Dumina 2023]; K298L (the mutant shows wild type activity) [Dumina 2023]
Subunits in Thermococcus gammatolerans: homodimer (2 * 35000, SDS-PAGE) [Zuo 2014]; homodimer (2 * 36500, predicted from amino acid sequence) [Zuo 2014]; homodimer [Dumina 2023]
Molecular weight in Thermococcus gammatolerans: 35000 Da (2 * 35000, SDS-PAGE) [Zuo 2014]; 36500 Da (2 * 36500, predicted from amino acid sequence) [Zuo 2014]; 74000 Da (gel filtration) [Zuo 2014]
pH optimum in Thermococcus gammatolerans: 8.5 [Zuo 2014]
pH range in Thermococcus gammatolerans: 8-10 (the enzyme shows more than 85% of relative activity at the range from pH 8.0-10.0) [Zuo 2014]
Temperature optimum in Thermococcus gammatolerans: 85 °C [Zuo 2014, Dumina 2023]
Temperature range in Thermococcus gammatolerans: 70-95 °C (the enzyme shows more than 75% of relative activity in the range of 70-95°C) [Zuo 2014]
Thermal stability in Thermococcus gammatolerans: 70-95 °C (the enzyme retains more than 60% of its initial activityafter 30 min at 7095°C, and retains 66%, 60%, 54%, 53%, and 43% of its initial activity after 2 h of exposure at 70, 80, 85, 90, and 95°C, respectively) [Zuo 2014]; 70-95 °C (the enzyme has a half-life of 135 min at 85°C. The enzyme retains more than 60% of its activity after 0.5 h at 70-95°C and 43% activity after 2h at 95°C) [Dumina 2023]
Stability in Thermococcus gammatolerans: after incubation with various concentration of urea for 6 h, the purified enzyme samples almost do not exhibit any change in enzyme activity even by incubation with 8 M of urea [Zuo 2014]
Cloning in Thermococcus gammatolerans: expressed in Escherichia coli BL21(DE3) cells [Zuo 2014]
Purification in Thermococcus gammatolerans: Ni-Sepharose column chromatography [Zuo 2014]
Names used in Thermococcus gammatolerans: L-asparaginase [Zuo 2014, Dumina 2023]; L-asparagine amidohydrolase [Zuo 2014, Dumina 2023]; L-ASNase [Dumina 2023]

Protein in Pseudomonas stutzeri: MB-405 [Manna 1995]
Substrates and products in Pseudomonas stutzeri: beta-cyano-L-Ala + H2O -> ? (9.5% of the activity with L-Asn) [Manna 1995]; L-Asn + H2O -> L-Asp + NH3 [Manna 1995]; L-aspartic acid beta-hydroxamate + H2O -> L-Asp + hydroxylamine (11% of the activity with L-Asn) [Manna 1995]; L-Gln + H2O -> L-Glu + NH3 [Manna 1995]; enzyme has antitumor activity [Manna 1995]
Metals and ions in Pseudomonas stutzeri: K+ (activates) [Manna 1995]; Mg2+ (stimulates) [Manna 1995]; Na+ (activates) [Manna 1995]
Activators (+) in Pseudomonas stutzeri: 2-mercaptoethanol (enhances activity) [Manna 1995]; dithiothreitol (enhances activity) [Manna 1995]; EDTA (enhances activity) [Manna 1995]; glutathione (enhances activity) [Manna 1995]; GSH (enhances activity) [Manna 1995]; L-Cys (enhances activity) [Manna 1995]; L-His (enhances activity) [Manna 1995]
Inhibitors (-) in Pseudomonas stutzeri: 5-Diazo-4-oxo-L-norvaline [Manna 1995]; Ca2+ [Manna 1995]; Cd2+ [Manna 1995]; Cu2+ [Manna 1995]; Fe3+ [Manna 1995]; Hg2+ [Manna 1995]; iodoacetamide [Manna 1995]; Mg2+ [Manna 1995]; Mn2+ [Manna 1995]; Ni2+ [Manna 1995]; PCMB [Manna 1995]; SDS [Manna 1995]; Urea [Manna 1995]; Zn2+ [Manna 1995]
KM in Pseudomonas stutzeri: 0.145 mM for L-Asn [Manna 1995]
Specific activity in Pseudomonas stutzeri: 732.3 µmol/min/mg [Manna 1995]
Subunits in Pseudomonas stutzeri: monomer (1 * 33000, SDS-PAGE) [Manna 1995]
Molecular weight in Pseudomonas stutzeri: 33000 Da (1 * 33000, SDS-PAGE) [Manna 1995]; 34000 Da (gel filtration) [Manna 1995]
pH optimum in Pseudomonas stutzeri: 9 [Manna 1995]
pH range in Pseudomonas stutzeri: 6.5-10.5 (pH 6.5: about 45% of maximal activity, pH 10.5: about 65% of maximal activity) [Manna 1995]
Temperature optimum in Pseudomonas stutzeri: 37 °C [Manna 1995]
Temperature range in Pseudomonas stutzeri: 30-55 °C (30°C: about 60% of maximal activity, 55°C: about 55% of maximal activity) [Manna 1995]
pH stability in Pseudomonas stutzeri: 7.5-9.5 (maximal stability in the range) [Manna 1995]
Thermal stability in Pseudomonas stutzeri: 40 °C (60 min, no significant loss of activity) [Manna 1995]; 60 °C (half-life: 25 min) [Manna 1995]; 65 °C (half-life: 10 min) [Manna 1995]
Application in Pseudomonas stutzeri: medicine (enzyme has antitumor activity) [Manna 1995]

Protein in Vigna unguiculata: subsp. unguiculata [Oza 2009]; various cultivars: Kareem 7, Dokki 331, Kafer El-Sheikh 1, Kaha 1, and Fodder [Mohamed Ali 2009]
Substrates and products in Vigna unguiculata: L-asparagine + H2O -> L-aspartic acid + NH3 [Oza 2009]; L-asparagine + H2O -> L-aspartate + NH3 [Mohamed Ali 2009]; L-aspartyl hydroxamate + H2O -> L-aspartate + hydroxylamine (60% relative activity compared to L-asparagine as substrate) [Mohamed Ali 2009]; L-glutamine + H2O -> L-glutamate + NH3 (36% relative activity compared to L-asparagine as substrate) [Mohamed Ali 2009]; L-glutamyl hydroxamate + H2O -> L-glutamate + hydroxylamine (16% relative activity compared to L-asparagine as substrate) [Mohamed Ali 2009]; no activity with D-asparagine as substrate [Mohamed Ali 2009]
Metals and ions in Vigna unguiculata: Co2+ (5 mM, 37°C, 134% relative activity compared to the activity in absence of metal cations) [Mohamed Ali 2009]; Ni2+ (5 mM, 37°C, 136% relative activity compared to the activity in absence of metal cations) [Mohamed Ali 2009]
Inhibitors (-) in Vigna unguiculata: Ba2+ (5 mM, 37°C, 25% relative activity compared to the activity in absence of metal cations) [Mohamed Ali 2009]; Hg2+ (5 mM, 37°C, 20% relative activity compared to the activity in absence of metal cations) [Mohamed Ali 2009]; Mn2+ (5 mM, 37°C, 42% relative activity compared to the activity in absence of metal cations) [Mohamed Ali 2009]; Zn2+ (5 mM, 37°C, 36% relative activity compared to the activity in absence of metal cations) [Mohamed Ali 2009]
KM in Vigna unguiculata: 1.25 mM for L-asparagine (pH 8.0, 37°C) [Mohamed Ali 2009]
Specific activity in Vigna unguiculata: 14.3 µmol/min/mg (cultivar Dokki 331, non-germinating seeds, pH 8.0, 37°C) [Mohamed Ali 2009]; 16.8 µmol/min/mg (cultivar Kaha 1, non-germinating seeds, pH 8.0, 37°C) [Mohamed Ali 2009]; 18.5 µmol/min/mg (cultivar Kareem 7, non-germinating seeds, pH 8.0, 37°C) [Mohamed Ali 2009]; 24.3 µmol/min/mg (cultivar Kafer El-Sheikh 1, non-germinating seeds, pH 8.0, 37°C) [Mohamed Ali 2009]; 32.3 µmol/min/mg (cultivar Fodder, non-germinating seeds, pH 8.0, 37°C) [Mohamed Ali 2009]; 49 µmol/min/mg (cultivar Dokki 331, germinating seeds, pH 8.0, 37°C) [Mohamed Ali 2009]; 63 µmol/min/mg (cultivar Kaha 1, germinating seeds, pH 8.0, 37°C) [Mohamed Ali 2009]; 74 µmol/min/mg (cultivar Kareem 7, germinating seeds, pH 8.0, 37°C) [Mohamed Ali 2009]; 87 µmol/min/mg (cultivar Kafer El-Sheikh 1, germinating seeds, pH 8.0, 37°C) [Mohamed Ali 2009]; 105 µmol/min/mg (cultivar Fodder, non-germinating seeds, pH 8.0, 37°C) [Mohamed Ali 2009]; 969 µmol/min/mg (ASPG II, from germinating seeds, cultivar Fodder, pH 8.0, 37°C) [Mohamed Ali 2009]
Source tissue in Vigna unguiculata: leaf [Oza 2009]; seed (germinating and non-germinating seeds are studied, highest specific activity in germinating seeds in all cultivars) [Mohamed Ali 2009]
Subunits in Vigna unguiculata: dimer (2 * 35000, SDS-PAGE, indicates this enzyme has two similar subunits) [Mohamed Ali 2009]
Molecular weight in Vigna unguiculata: 35000 Da (2 * 35000, SDS-PAGE, indicates this enzyme has two similar subunits) [Mohamed Ali 2009]; 70000 Da (gel filtration) [Mohamed Ali 2009]
pH optimum in Vigna unguiculata: 8 (phosphate buffer) [Mohamed Ali 2009]
pH range in Vigna unguiculata: 5-9 (20% relative activity at pH 5 and 40% relative activity at pH 9) [Mohamed Ali 2009]
Temperature optimum in Vigna unguiculata: 37 °C (assay at) [Mohamed Ali 2009]; 40 °C [Mohamed Ali 2009]
Temperature range in Vigna unguiculata: 10-60 °C (20% relative activity at 10 and 60°C) [Mohamed Ali 2009]
Thermal stability in Vigna unguiculata: 40 °C (stable up to 40°C followed by sharp decline) [Mohamed Ali 2009]; 90 °C (loses about 95% activity at 90°C) [Mohamed Ali 2009]
Purification in Vigna unguiculata: all three forms ASPG I, ASPG II, and ASPG II are purified, ASPG II shows highest specific activity, purity 9.27% and 36% recovery [Mohamed Ali 2009]
Names used in Vigna unguiculata: asparaginase [Oza 2009]; ASPG II (three forms, ASPG I, ASPG II, and ASPG III. ASPG II shows the highest specific activity) [Mohamed Ali 2009]; L-asparaginase [Mohamed Ali 2009]

Protein in Neonectria obtusispora: MB-20 [Raha 1990]
Natural substrates and products in Neonectria obtusispora: L-Asn + H2O -> L-Asp + NH3 (constitutive enzyme) [Raha 1990]
Substrates and products in Neonectria obtusispora: D-Asn + H2O -> D-Asp + NH3 (no activity) [Raha 1990]; L-Asn + H2O -> L-Asp + NH3 [Raha 1990]; L-Gln + H2O -> L-Glu + NH3 (no activity) [Raha 1990]; poly-L-asparagine + H2O -> ? (at 21.7% of the activity with L-Asn) [Raha 1990]
Metals and ions in Neonectria obtusispora: CN- (enhances activity) [Raha 1990]; I- (enhances activity) [Raha 1990]; enzyme is not a metalloprotein [Raha 1990]; PO43- (enhances activity) [Raha 1990]
Activators (+) in Neonectria obtusispora: bovine serum albumin (slightly enhances activity) [Raha 1990]; EDTA (enhances activity) [Raha 1990]; GSH (enhances activity) [Raha 1990]; L-Cys (enhances activity) [Raha 1990]; L-His (enhances activity) [Raha 1990]
Inhibitors (-) in Neonectria obtusispora: Cu2+ [Raha 1990]; D-Asn [Raha 1990]; Fe2+ [Raha 1990]; Hg2+ [Raha 1990]; iodoacetamide [Raha 1990]; Ni2+ [Raha 1990]; PCMB [Raha 1990]; SDS [Raha 1990]; Triton X-100 [Raha 1990]; Urea [Raha 1990]; Zn2+ (slight inhibition) [Raha 1990]
KM in Neonectria obtusispora: 1 mM for L-asparagine [Raha 1990]
Post-translational modification in Neonectria obtusispora: glycoprotein (contains 37.3% w/w carbohydrate) [Raha 1990]
Subunits in Neonectria obtusispora: tetramer (4 * 543000, SDS-PAGE) [Raha 1990]
Molecular weight in Neonectria obtusispora: 216000 Da (gel filtration) [Raha 1990]; 543000 Da (4 * 543000, SDS-PAGE) [Raha 1990]
pH optimum in Neonectria obtusispora: 7.4 [Raha 1990]
Temperature optimum in Neonectria obtusispora: 37 °C [Raha 1990]
Temperature range in Neonectria obtusispora: 20-42 °C (20°C: about 30% of maximal activity, 42°C: about 35% of maximal activity) [Raha 1990]
Thermal stability in Neonectria obtusispora: 37 °C (30 min, stable) [Raha 1990]; 40 °C (30 min, 20% loss of activity) [Raha 1990]; 50 °C (30 min, complete loss of activity) [Raha 1990]
Stability in Neonectria obtusispora: stable to repeated freezing and thawing [Raha 1990]
Storage in Neonectria obtusispora: -20°C, stable [Raha 1990]

References:
[Wriston 1985] Wriston, J.C. Asparaginase (1985), Methods Enzymol., 113, 608-618.
[Lea 1978] Lea, P.J.; Fowden, L.; Miflin, B.J. The purification and properties of asparaginase from Lupinus species (1978), Phytochemistry, 17, 217-222.
[Wriston 1973] Wriston, J.C.; Yellin, T.O. L-Asparaginase: a review (1973), Adv. Enzymol. Relat. Areas Mol. Biol., 39, 185-248.
[Wriston 1971] Wriston, J.C. L-Asparaginase (1971), The Enzymes, 3rd Ed. (Boyer, P. D. , ed. ), 4, 101-121.
[Sodek 1993] Sodek, L.; Lea, P.J. Asperaginase from the testa of developing lupin and pea seeds (1993), Phytochemistry, 34, 51-56.
[Raha 1990] Raha, S.K.; Roy, S.K.; Dey, S.K.; Chakrabarty, S.L. Purification and properties of an L-asparaginase from Cylindrocarpon obtusisporum MB-10 (1990), Biochem. Int., 21, 987-1000.
[Manna 1995] Manna, S.; Sinha, A.; Sadhukhan, R.; Chakrabarty, S.L. Purification, characterization and antitumor activity of L-asparaginase isolated from Pseudomonas stutzeri MB-405 (1995), Curr. Microbiol., 30, 291-298.
[Zhang 1995] Zhang, N.; Clarke, F.; di Trapani, G.; Keough, D.; Beacham, I. Guinea pig serum L-asparaginase: purification, and immunological relationship to liver L-asparaginase and serum L-asparaginases in other mammals (1995), Comp. Biochem. Physiol. B, 112, 607-612.
[Verma 2007] Verma, N.; Kumar, K.; Kaur, G.; Anand, S. L-asparaginase: a promising chemotherapeutic agent (2007), Crit. Rev. Biotechnol., 27, 45-62.
[Ferrara 2006] Ferrara, M.A.; Severino, N.M.; Mansure, J.J.; Martins, A.S.; Oliveira, E.M.; Siani, A.C.; Pereira, N.; Torres, F.A.; Bon, E.P. Asparaginase production by a recombinant Pichia pastoris strain harbouring Saccharomyces cerevisiae ASP3 gene (2006), Enzyme Microb. Technol., 39, 1457-1463.
[Oza 2009] Oza, V.P.; Trivedi, S.D.; Parmar, P.P.; Subramanian, R.B. Withania somnifera (Ashwagandha): a novel source of L-asparaginase (2009), J. Integr. Plant Biol., 51, 201-206.
[Ferrara 2010] Ferrara, M.; Severino, N.; Valente, R.; Perales, J.; Bon, E. High-yield extraction of periplasmic asparaginase produced by recombinant Pichia pastoris harbouring the Saccharomyces cerevisiae ASP3 gene (2010), Enzyme Microb. Technol., 47, 71-76.
[Mohamed Ali 2009] Mohamed Ali, E. Purification and characterization of Vigna unguiculata cultivar asparaginase (2009), J. Biol. Res., 11, 29-36.
[Schalk 2014a] Schalk, A.M.; Lavie, A. Structural and kinetic characterization of guinea pig L-asparaginase type III (2014), Biochemistry, 53, 2318-2328.
[Jia 2013] Jia, M.; Xu, M.; He, B.; Rao, Z. Cloning, expression, and characterization of L-asparaginase from a newly isolated Bacillus subtilis B11-06 (2013), J. Agric. Food Chem., 61, 9428-9434.
[Schalk 2014b] Schalk, A.M.; Nguyen, H.A.; Rigouin, C.; Lavie, A. Identification and structural analysis of an L-asparaginase enzyme from guinea pig with putative tumor cell killing properties (2014), J. Biol. Chem., 289, 33175-33186.
[Zuo 2014] Zuo, S.; Xue, D.; Zhang, T.; Jiang, B.; Mu, W. Biochemical characterization of an extremely thermostable l-asparaginase from Thermococcus gammatolerans EJ3 (2014), J. Mol. Catal. B, 109, 122-129.
[Rudrapati 2015] Rudrapati, P.; Audipudi, A. Characterization and bioprocessing of oncolytic enzyme - L-asparaginase isolated from marine Bacillus AVP 14 (2015), Int. J. Pharm. Sci. Rev. Res., 30, 195-201 .
[Feng 2018] Feng, Y.; Liu, S.; Jiao, Y.; Wang, Y.; Wang, M.; Du, G.; Chen, J. Improvement of L-asparaginase thermal stability by regulating enzyme kinetic and thermodynamic states (2018), Process Biochem., 71, 45-52 .
[Lopes 2019] Lopes, W.; Santos, B.A.F.D.; Sampaio, A.L.F.; Gregorio Alves Fontao, A.P.; Nascimento, H.J.; Jurgilas, P.B.; Torres, F.A.G.; Bon, E.P.D.S.; Almeida, R.V.; Ferrara, M.A. Expression, purification, and characterization of asparaginase II from Saccharomyces cerevisiae in Escherichia coli (2019), Protein Expr. Purif., 159, 21-26 .
[Costa 2016] Costa, I.M.; Schultz, L.; de Araujo Bianchi Pedra, B.; Leite, M.S.; Farsky, S.H.; de Oliveira, M.A.; Pessoa, A.; Monteiro, G. Recombinant L-asparaginase 1 from Saccharomyces cerevisiae an allosteric enzyme with antineoplastic activity (2016), Sci. Rep., 6, 36239 .
[Dumina 2023] Dumina, M.; Zhgun, A. Thermo-L-asparaginases from the role in the viability of thermophiles and hyperthermophiles at high temperatures to a molecular understanding of their thermoactivity and thermostability (2023), Int. J. Mol. Sci., 24, 2674.